phycoerythrobilin biosynthesis I (MetaCyc pathway; reactions matched in BKMS-react)

- phycoerythrobilin:ferredoxin oxidoreductase (EC 1.3.7.3): (3Z)-phycoerythrobilin + oxidized ferredoxin = 15,16-dihydrobiliverdin + reduced ferredoxin + 2 H+
   note: natural substrates, generic, protein
   ids: KEGG R05819; MetaCyc 1.3.7.3-RXN; BRENDA BR40343
-  (EC 5.2.1): (3Z)-phycoerythrobilin = (3E)-phycoerythrobilin
   note: natural substrates
   ids: MetaCyc RXN-15985
- 15,16-dihydrobiliverdin:ferredoxin oxidoreductase (EC 1.3.7.2); phycoerythrobilin synthase (EC 1.3.7.6): 15,16-dihydrobiliverdin + oxidized ferredoxin = biliverdin IXalpha + reduced ferredoxin + 2 H+
   note: natural substrates, generic, protein
   ids: KEGG R05818; MetaCyc 1.3.7.2-RXN; BRENDA BR40359
- heme oxygenase (biliverdin-producing, ferredoxin) (EC 1.14.15.20): protoheme + 6 reduced ferredoxin [iron-sulfur] cluster + 3 O2 + 6 H+ = biliverdin + Fe2+ + CO + 6 oxidized ferredoxin [iron-sulfur] cluster + 3 H2O
   note: natural substrates, generic, protein
   ids: MetaCyc RXN-17523; BRENDA BR51703
Gene names in square brackets are Swiss-Prot proteins with that EC number.